MNXR186295: Xaa-Pro dipeptidyl-peptidase

Reaction: N-Terminal amino acid (MNXM729030) + Dipeptide (Xaa-Pro) (MNXM731670) = Xaa-Pro-Dipeptidyl-Peptidase-Substrates (MNXM744205) + H2O (WATER)
Not balanced or not checked.
Compounds:
- N-Terminal amino acid (MNXM729030; keggC:C01076), C2H3NO*2, charge 0, SMILES [*]C(=O)[C@H]([*])N
- Dipeptide (Xaa-Pro) (MNXM731670; chebi:4635), C7H11N2O3*, charge 0, SMILES [*][C@H](N)C(=O)N1CCC[C@H]1C(=O)O
- Xaa-Pro-Dipeptidyl-Peptidase-Substrates (MNXM744205; seedM:cpd36291), C9H13N3O3*3, charge 1, SMILES [*]C(=O)[C@H]([*])NC(=O)[C@@H]1CCCN1C(=O)[C@H]([*])[NH3+]
- H2O (WATER; mnx:WATER), H2O, charge 0, SMILES [H]O[H]
EC numbers: 3.4.14.11 (Xaa-Pro dipeptidyl-peptidase)

The same reaction in each source database:
- ModelSEED rxn45424: H2O + Xaa-Pro-Dipeptidyl-Peptidase-Substrates = N-Terminal amino acid + Dipeptides-With-Proline-Carboxy
